Text mining of the figure suggests these Homo sapiens genes: CXCL9, CXCL10, CD8A
Text mining of the figure suggests these Mus musculus genes: Ifna, Cxcl9, Cxcl10, Cd8a

Caption: (T)cell-inflamed and non-(T)cell-inflamed phenotypes. (A) T cell-inflamed phenotype. CD8α+and/or CD103+ dendritic cells (DCs) are sensing the tumor and upon stimulation through STING pathway activation, type I interferons are produced. These activated DCs migrate to lymph nodes to prime tumor antigen-specific T cells. Activated T cells are recruited back into the tumor microenvironment via CXCL9 and CXCL10 chemokines. Upon tumor infiltration and encounter with antigen, T cells produce IFNγ which leads to the upregulation of immune inhibitory mechanisms including PD-L1 and IDO, and also to produce chemokines that recruit regulatory T cells. (B) Non-T cell-inflamed phenotype. In this scenario the tumor microenvironment is lacking activated T cells, which could potentially be caused by 4 independent mechanisms (indicated by the indicated STOPs): (1) Lack of DC recruitment, (2) Lack of innate immune activation within DCs (3) Lack of adequate priming of antitumor T cells, or (4) Lack of trafficking of activated T cells into the tumor site. Despite lacking T cells, this phenotype still contains tumor-associated macrophages.
Paper: Tumor-intrinsic oncogene pathways mediating immune avoidance. Stefani Spranger, et al. Oncoimmunology. 2016 Mar;5(3):e1086862. PMC4839364, F1
Pathway figure: (T)cell-inflamed and non-(T)cell-inflamed phenotypes
